BHMT (Homo sapiens): relations recorded in HumanCyc
Pathway Commons derived these pairs by rule from the database's reactions. Any PMIDs belong to those reactions, and may not test the pair.

BHMT catalyses a step that follows the step catalysed by SLC6A12 [PMID 8798461, 9281325, 12719981].
BHMT catalyses a step that precedes the step catalysed by MARS1 [PMID 8798461, 11714285, 18457970]; MARS2 [PMID 8798461].